Drug group: Suxamethonium
KEGG drug group DG00768

[Class]
* Musculo-skeletal system agent
* DG02029  Muscle relaxant
* DG01696  Peripherally-acting muscle relaxant
* DG01742  Quaternary ammonium compound type muscle relaxant

[Members]
* C07546  Succinylcholine
* D00766  Succinylcholine chloride (USP); Suxamethonium chloride (INN)  <US>
* D02275  Suxamethonium chloride hydrate (JP19)  <JP>

[Comment]
* ATC code: M03AB01
